Protein: ARF3
Species: Saccharomyces cerevisiae S288C
Database: Gene Ontology annotations (SGD)
Regulator gene: S000005620, Arf family GTPase ARF3

Activated targets (1):
- BUD2 (S000001575), GTPase-activating protein BUD2: target of enzyme activator activity, mutant phenotype, during or as part of invasive growth in response to glucose limitation, PMID 23783029
